Organism: Homo sapiens
Type: enzyme
General function: Involved in transferase activity, transferring alkyl or aryl (other than methyl) groups
Domains: Prenyltransf (PF01255)

Reactions
reaction R05556 (experimental data)

Associated metabolites
Undecaprenyl diphosphate

Gene Ontology
Function: transferase activity, transferring alkyl or aryl (other than methyl) groups; transferase activity; catalytic activity

Protein: Dehydrodolichyl diphosphate synthase (gene DHDDS, UniProt Q5T0A6, HMDBP09229, locus 1p36.11)